MNXR150781: anthocyanidin 3-O-glucoside 2'''-O-xylosyltransferase

Reaction: UDP (MNXM1102128) + H(+) (MNXM1) + an anthocyanidin 3-O-beta-D-sambubioside (MNXM741692) = UDP-alpha-D-xylose (MNXM1363954) + an anthocyanidin-3-O-beta-D-glucoside (MNXM738236)
Mass and charge balanced.
Compounds:
- UDP (MNXM1102128; chebi:58223), C9H11N2O12P2, charge -3, SMILES O=C1C=CN([C@@H]2O[C@H](COP(=O)([O-])OP(=O)([O-])[O-])[C@@H](O)[C@H]2O)C(=O)N1
- H(+) (MNXM1; mnx:PROTON), H, charge 1, SMILES [H+]
- an anthocyanidin 3-O-beta-D-sambubioside (MNXM741692; metacycM:Anthocyanidin-3-O-sambubiosides), C26H20O11*9, charge 1, SMILES [*]C1=C([*])C([*])=C(C2=[O+]C3=C([*])C([*])=C([*])C([*])=C3C=C2O[C@@H]2O[C@H](CO)[C@@H](O)[C@H](O)[C@H]2O[C@@H]2OC[C@@H](O)[C@H](O)[C@H]2O)C([*])=C1[*]
- UDP-alpha-D-xylose (MNXM1363954; chebi:57632), C14H20N2O16P2, charge -2, SMILES O=C1C=CN([C@@H]2O[C@H](COP(=O)([O-])OP(=O)([O-])O[C@H]3OC[C@@H](O)[C@H](O)[C@H]3O)[C@@H](O)[C@H]2O)C(=O)N1
- an anthocyanidin-3-O-beta-D-glucoside (MNXM738236; metacycM:Anthocyanidin-3-O-beta-D-glucosides), C21H12O7*9, charge 1, SMILES [*]C1=C([*])C([*])=C(C2=[O+]C3=C([*])C([*])=C([*])C([*])=C3C=C2O[C@@H]2O[C@H](CO)[C@@H](O)[C@H](O)[C@H]2O)C([*])=C1[*]
EC numbers: 2.4.2.51 (anthocyanidin 3-O-glucoside 2'''-O-xylosyltransferase)

The same reaction in each source database:
- MetaCyc RXN-13975: UDP-alpha-D-xylose + an anthocyanidin-3-O-beta-D-glucoside = UDP + an anthocyanidin 3-O-beta-D-sambubioside + H+
